Automatic matches of the figure's words to Homo sapiens gene names (unchecked): WNT1, WNT3, WNT5A, WNT11, SOST, LRP5, RHO, APC, CTNNB1, ZBP1, MSC, PC, JUN

Caption: Wnt Signaling in MSC osteogenesis. (A) Canonical and non-canonical Wnt signaling pathways regulating MSC osteogenesis. Fzd = Frizzled; LPR = low-density lipoprotein receptor-related protein; DVL = Dishevelled; SOST = sclerostin; APC = adenomatous polyposis coli; GSK3 = glycogen synthase kinase 3; TCF/LEF = T-cell factor/lymphoid enhancer factor; SIRT1 = Sirtuin 1; S33 = SB216763; RSpo = R-spondin; Ror2 = receptor tyrosine kinase-like orphan receptor 2; PLC = phospholipase C; JNK = c-Jun N-terminal kinase; PKC = protein kinase C; AKT = protein kinase B; NFAT = nuclear factor of activated T-cells; CREB = cAMP response element-binding protein; NFκB = nuclear factor kappa-B; IL-1 β = interleukin-1 beta. The figures are created with BioGDP.com. (B) Schematic representation of the PCL and cell-integrated 3D (PCI3D) printer, which includes a print module with PCL beams and cell-laden hydrogel beams. (C) Wnt-activated osteocytes create an osteogenic microenvironment. CHIR99021 activates Wnt signaling in osteocytes, establishing an osteogenic microenvironment (COOME) that enhances the osteogenic potential of human iPSC-derived MSCs (iMSCs) within the PCI3D system. ** p < 0.01 versus the control group using the t-test. Reproduced with permission from Guo Q et al. [46]
Paper: Signaling Pathways Driving MSC Osteogenesis: Mechanisms, Regulation, and Translational Applications. Liuqing Wang, et al. Int J Mol Sci. 2025 Feb;26(3). PMC11818554, F2
Pathway figure: Wnt Signaling in MSC osteogenesis
